alpha-D-galactose
Type: small molecule
Organism: Homo sapiens
Identifier: CHEBI:28061

Targets:
1. alpha-D-galactose (small molecule) up-regulates the activity of alpha-D-galactose 1-phosphate (small molecule) as its precursor. PMID 12694189
2. alpha-D-galactose (small molecule) up-regulates the activity of galactitol (small molecule) as its precursor. PMID 7851421